Reaction: L-glutamate:NAD+ oxidoreductase (transaminating)
KEGG reaction R00093

Equation
2 L-Glutamate + NAD+ <=> L-Glutamine + 2-Oxoglutarate + NADH + H+

Compounds
NAD+ (C00003, C21H28N7O14P2)
NADH (C00004, C21H29N7O14P2)
L-Glutamate (C00025, C5H9NO4)
2-Oxoglutarate (C00026, C5H6O5)
L-Glutamine (C00064, C5H10N2O3)
H+ (C00080, H)

Substrate-product pairs
NAD+ / NADH (RC00001)
L-Glutamate / 2-Oxoglutarate (RC00006)
L-Glutamate / L-Glutamine (RC00010)

Pathways
Alanine, aspartate and glutamate metabolism (map00250)
Nitrogen metabolism (map00910)
Metabolic pathways (map01100)
Biosynthesis of secondary metabolites (map01110)
Microbial metabolism in diverse environments (map01120)

Enzymes
glutamate synthase (NADH) (EC 1.4.1.14)

Orthologs
glutamate synthase (NADH) (GLT1, K00264): budding yeast GLT1; Arabidopsis GLT1

Cross-references
RHEA: 13756
